Enzyme: violaxanthin de-epoxidase
EC 1.23.5.1
Class: Oxidoreductases > Reducing C-O-C group as acceptor > With a quinone or similar compound as acceptor
Systematic name: violaxanthin:ascorbate oxidoreductase
Also called: VDE

Reaction:
* violaxanthin + 2 L-ascorbate = zeaxanthin + 2 L-dehydroascorbate + 2 H2O (overall reaction)
* (1a) violaxanthin + L-ascorbate = antheraxanthin + L-dehydroascorbate + H2O
* (1b) antheraxanthin + L-ascorbate = zeaxanthin + L-dehydroascorbate + H2O

Reactions in KEGG:
* Violaxanthin + 2 Ascorbate <=> Zeaxanthin + 2 Dehydroascorbate + 2 H2O (R10055)
* Violaxanthin + Ascorbate <=> Antheraxanthin + Dehydroascorbate + H2O (R07178)
* Antheraxanthin + Ascorbate <=> Zeaxanthin + Dehydroascorbate + H2O (R07179)

Substrates:
* violaxanthin; L-ascorbate; antheraxanthin

Products:
* zeaxanthin; L-dehydroascorbate; H2O; antheraxanthin

Pathways:
* Carotenoid biosynthesis (map00906)
* Metabolic pathways (map01100)
* Biosynthesis of secondary metabolites (map01110)

Comment:
* Along with EC 1.14.15.21, zeaxanthin epoxidase, this enzyme forms part of the xanthophyll (or violaxanthin) cycle for controlling the concentration of zeaxanthin in chloroplasts. It is activated by a low pH of the thylakoid lumen (produced by high light intensity). Zeaxanthin induces the dissipation of excitation energy in the chlorophyll of the light-harvesting protein complex of photosystem II. In higher plants the enzyme reacts with all-trans-diepoxides, such as violaxanthin, and all-trans-monoepoxides, but in the alga Mantoniella squamata, only the diepoxides are good substrates.

Orthologs:
* violaxanthin de-epoxidase (VDE, NPQ1, K09839): Arabidopsis NPQ1

History:
* EC 1.23.5.1 created 2005 as EC 1.10.99.3, transferred 2015 to EC 1.23.5.1

References:
* Yamamoto HY and Higashi RM. Violaxanthin de-epoxidase. Lipid composition and substrate specificity. Arch Biochem Biophys 190:514-22 (1978) PMID:102251
* Rockholm DC and Yamamoto HY. Violaxanthin de-epoxidase. Plant Physiol 110:697-703 (1996) PMID:8742341
* Bugos RC et al. Xanthophyll cycle enzymes are members of the lipocalin family, the first identified from plants. J Biol Chem 273:15321-4 (1998) PMID:9624110
* Kuwabara T et al. Characterization of violaxanthin de-epoxidase purified in the presence of Tween 20: effects of dithiothreitol and pepstatin A. Plant Cell Physiol 40:1119-26 (1999) PMID:10635115
* Latowski D et al. Kinetics of violaxanthin de-epoxidation by violaxanthin de-epoxidase, a xanthophyll cycle enzyme, is regulated by membrane fluidity in model lipid bilayers. Eur J Biochem 269:4656-65 (2002) PMID:12230579
* Goss R. Substrate specificity of the violaxanthin de-epoxidase of the primitive green alga Mantoniella squamata (Prasinophyceae). Planta 217:801-12 (2003) PMID:12748855
* Latowski D et al. Violaxanthin de-epoxidase, the xanthophyll cycle enzyme, requires lipid inverted hexagonal structures for its activity. Biochemistry 43:4417-20 (2004) PMID:15078086
